Olfr1271 (MGI:MGI:3031105)
GO-CAM causal activity model. Organism: Mus musculus.

Annotated activities:
- Or4b12 acts causally upstream of or within sensory perception of smell [sequence alignment: PMID 14611657]
- Or4b12 acts causally upstream of or within G protein-coupled receptor signaling pathway [sequence alignment: PMID 14611657]
- Or4b12 has olfactory receptor activity [sequence alignment: PMID 14611657]
Other statements:
- Or4b12 (located in membrane) [sequence alignment: PMID 14611657]